Model Status (CellML model, repository ModelEngineering/ExplorerSB)

Publication: PMID 16608699

This model was created by Penny Noble of Oxford University. This file is known to run COR and OpenCell to reproduce the published results. The units have been checked and they are consistent.
ABSTRACT: We hypothesize that slow inactivation of Ca2+/calmodulin-dependent kinase II (CaMKII) and its modulatory effect on sarcoplasmic reticulum (SR) Ca2+ handling are important for various interval-force (I-F) relations, in particular for the beat interval dependency in transient alternans during the decay of post-extrasystolic potentiation. We have developed a mathematical model of a single cardiomyocyte to integrate various I-F relations, including alternans, by incorporating a conceptual CaMKII kinetics model into the SR Ca2+ handling model. Our model integrates I-F relations, such as the beat interval-dependent twitch force duration, restitution and potentiation, positive staircase phenomenon and alternans. We found that CaMKII affects more or less all I-F relations, and it is a key factor for integration of the various I-F relations in our model. Alternans arises, in the model, out of a steep relation between SR Ca2+ load and release, owing to SR load-dependent changes in the releasability of Ca2+ via the ryanodine receptor. Beat interval-dependent CaMKII activity, owing to its kinetic properties and amplifying effect on SR Ca2+ load dependency of Ca2+ release, replicated the beat interval dependency of alternans, as observed experimentally. Additionally, our model enabled reproduction of the effects of various interventions on alternans, such as the slowing or accelerating of Ca2+ release and/or uptake. We conclude that a slow time-dependent factor, represented in the model by CaMKII, is important for the integration of I-F relations, including alternans, and that our model offers a useful tool for further analysis of the roles of integrative Ca2+ handling in myocardial I-F relations.
The original paper reference is cited below:
Modulatory effect of calmodulin-dependent kinase II (CaMKII) on sarcoplasmic reticulum Ca2+ handling and interval-force relations: a modelling study, Gentaro Iribe, Peter Kohl and Denis Noble, 2006, Philosophical Transactions of the Royal Society A, 364, (1842), 1107-1133. PubMed ID: 16608699

Component cell_parameters
  values: R = 8314.47 millijoule per mole kelvin, T = 310 kelvin, F = 96485.3 coulomb per mole, Cm = 9.5e-05 microF, v_i = 1.6404e-05 microlitre, v_SR = 3.3477e-06 microlitre, Na_o = 140 millimolar, K_o = 4 millimolar, Ca_o = 2 millimolar
Component membrane_potential
  values: V = -92.8493 millivolt, stim_start = 0 second, stim_end = 1000 second, stim_period = 0.5 second, stim_duration = 0.002 second, stim_amplitude = -4 nanoA
  i_Stim = {stim_amplitude if time >= stim_start and time <= stim_end and time - stim_start - floor((time - stim_start) / stim_period) * stim_period <= stim_duration; otherwise 0}
  d(V)/dtime = (-1) / Cm * (i_Na + i_b_Na + i_K1 + i_K + i_to + i_b_K + i_Ca_L + i_b_Ca + i_NaCa + i_NaK + i_Stim)
Component reversal_potentials
  E_Na = R * T / F * ln(Na_o / Na_i)
  E_K = R * T / F * ln(K_o / K_i)
  E_Ca = 0.5 * R * T / F * ln(Ca_o / Ca_i)
  E_mh = R * T / F * ln((Na_o + 0.12 * K_o) / (Na_i + 0.12 * K_i))
Component fast_sodium_current
  values: g_Na = 2.5 microS
  i_Na = g_Na * m^3 * h * (V - E_mh)
Component fast_sodium_current_m_gate
  values: m = 0.0013809, delta_m = 1e-05 millivolt
  E0_m = V + 41
  alpha_m = {2000 if abs(E0_m) < delta_m; otherwise 200 * E0_m / (1 - exp((-0.1) * E0_m))}
  beta_m = 8000 * exp((-0.056) * (V + 66))
  d(m)/dtime = alpha_m * (1 - m) - beta_m * m
Component fast_sodium_current_h_gate
  values: h = 0.99569, shift_h = 0 millivolt
  alpha_h = 20 * exp((-0.125) * (V + 75 - shift_h))
  beta_h = 2000 / (1 + 320 * exp((-0.1) * (V + 75 - shift_h)))
  d(h)/dtime = alpha_h * (1 - h) - beta_h * h
Component time_dependent_rectifier_potassium_current
  values: i_Kmax = 1 nanoA
  i_K = i_Kmax * x * (K_i - K_o * exp((-V) * F / (R * T))) / 140
Component time_dependent_rectifier_potassium_current_x_gate
  values: x = 0.051127
  alpha_x = 0.5 * exp(0.0826 * (V + 50)) / (1 + exp(0.057 * (V + 50)))
  beta_x = 1.3 * exp((-0.06) * (V + 20)) / (1 + exp((-0.04) * (V + 20)))
  d(x)/dtime = alpha_x * (1 - x) - beta_x * x
Component time_independent_potassium_current
  values: K_mk1 = 10 millimolar, g_K1 = 1 microS
  i_K1 = g_K1 * K_o / (K_o + K_mk1) * (V - E_K) / (1 + exp(2 * F * (V - E_K - 10) / (R * T)))
Component transient_outward_current
  values: g_to = 0.005 microS
  i_to = g_to * s * r * (V - E_K)
Component transient_outward_current_s_gate
  values: s = 0.95854
  alpha_s = 0.033 * exp((-V) / 17)
  beta_s = 33 / (1 + exp((-0.125) * (V + 10)))
  d(s)/dtime = alpha_s * (1 - s) - beta_s * s
Component transient_outward_current_r_gate
  values: r = 1.5185e-08
  d(r)/dtime = 333 * (1 / (1 + exp((-(V + 4)) / 5)) - r)
Component L_type_Ca_channel
  values: P_Ca_L_Ca = 0.25 nanoA per millimolar
  i_Ca_L_Ca = 4 * d * f * P_Ca_L_Ca * (V - 50) * F / (R * T * (1 - exp((-2) * (V - 50) * F / (R * T)))) * (Ca_i * exp(100 * F / (R * T)) - Ca_o * exp((-2) * (V - 50) * F / (R * T)))
  i_Ca_L_K = 0.002 * d * f * P_Ca_L_Ca * (V - 50) * F / (R * T * (1 - exp((-(V - 50)) * F / (R * T)))) * (K_i * exp(50 * F / (R * T)) - K_o * exp((-(V - 50)) * F / (R * T)))
  i_Ca_L_Na = 0.01 * d * f * P_Ca_L_Ca * (V - 50) * F / (R * T * (1 - exp((-(V - 50)) * F / (R * T)))) * (Na_i * exp(50 * F / (R * T)) - Na_o * exp((-(V - 50)) * F / (R * T)))
  i_Ca_L = i_Ca_L_Ca + i_Ca_L_K + i_Ca_L_Na
Component L_type_Ca_channel_d_gate
  values: d = 1.7908e-08, speed_d = 3
  E0_d = V + 24 - 5
  alpha_d = {speed_d * 120 if abs(E0_d) < 1e-05; otherwise speed_d * 30 * E0_d / (1 - exp((-E0_d) / 4))}
  beta_d = {speed_d * 120 if abs(E0_d) < 1e-05; otherwise speed_d * (-12) * E0_d / (1 - exp(E0_d / 10))}
  d(d)/dtime = alpha_d * (1 - d) - beta_d * d
Component L_type_Ca_channel_f_gate
  values: f = 1, speed_f = 0.5
  E0_f = V + 34
  alpha_f = {speed_f * 25 if abs(E0_f) < 1e-05; otherwise speed_f * 6.25 * E0_f / (-1 + exp(E0_f / 4))}
  beta_f = speed_f * 50 / (1 + exp((-E0_f) / 4))
  d(f)/dtime = alpha_f * (1 - f) - beta_f * f
Component sodium_calcium_exchanger
  values: i_NaCa_max = 0.0005 nanoA per millimolar4, gamma = 0.5
  i_NaCa = i_NaCa_max * (exp(gamma * V * F / (R * T)) * Na_i^3 * Ca_o - exp((gamma - 1) * V * F / (R * T)) * Na_o^3 * Ca_i) / (1 + Ca_i / 0.0069)
Component sodium_potassium_pump
  values: i_NaK_max = 1.36 nanoA, K_mK = 1 millimolar, K_mNa = 21.7 millimolar
  i_NaK = i_NaK_max * K_o / (K_mK + K_o) * Na_i / (K_mNa + Na_i) * 1 / (1 + 0.1245 * exp((-0.1) * V * F / (R * T)) + 0.0353 * exp((-V) * F / (R * T)))
Component calcium_background_current
  values: g_b_Ca = 0.00025 microS
  i_b_Ca = g_b_Ca * (V - E_Ca)
Component potassium_background_current
  values: g_b_K = 0.0006 microS
  i_b_K = g_b_K * (V - E_K)
Component sodium_background_current
  values: g_b_Na = 0.0006 microS
  i_b_Na = g_b_Na * (V - E_Na)
Component CaMKII_factor
  values: F_CaMK = 1.028, Tau_CaMK = 0.8 second
  Inf_CaMK = Cmdn_Ca / 5e-05
  d(F_CaMK)/dtime = (Inf_CaMK - F_CaMK) / Tau_CaMK
Component RyR
  values: K_rel_max = 500 per second, F_SRCa_RyR = 0.25089 millimolar, Tau_SRCa_RyR = 0.05 second, gain_k1 = 1, gain_k2 = 1, gain_k3 = 1, gain_k4 = 1, F_1 = 0.5268, F_2 = 8.7508e-06, K_leak_rate = 0 per second
  N_CaMK = (F_CaMK / 0.7)^2
  k_1 = gain_k1 * (30625000 * Ca_i^2 - 245 * i_Ca_L)
  k_2 = gain_k2 * 450 / (1 + 0.36 / Ca_SR)
  k_3 = gain_k3 * 1.885 * (F_SRCa_RyR / 0.22)^N_CaMK
  k_4 = gain_k4 * 1.8
  d(F_1)/dtime = k_3 * F_3 - k_4 * F_1 - k_1 * F_1
  d(F_2)/dtime = k_1 * F_1 - k_2 * F_2
  F_3 = 1 - (F_1 + F_2)
  F_rel = (F_2 / (F_2 + 0.25))^2
  d(F_SRCa_RyR)/dtime = (Ca_SR - F_SRCa_RyR) / Tau_SRCa_RyR
  K_rel = K_rel_max * F_SRCa_RyR / (F_SRCa_RyR + 0.2)
  j_rel = (K_rel * F_rel + K_leak_rate) * (Ca_SR - Ca_i)
Component SERCA
  values: V_max_f = 0.292 millimolar per second, V_max_r = 0.391 millimolar per second
  f_b = (Ca_i / 0.00024)^2
  r_b = (Ca_SR / 1.64)^2
  j_up = (F_CaMK * V_max_f * f_b - V_max_r * r_b) / (1 + f_b + r_b)
Component calmodulin
  values: Cmdn_Ca = 3.9636e-06 millimolar, Cmdn_tot = 0.02 millimolar, alpha_cmdn = 10000 per millimolar per second, beta_cmdn = 500 per second
  dCmdn_Ca_dtime = alpha_cmdn * (Cmdn_tot - Cmdn_Ca) * Ca_i - beta_cmdn * Cmdn_Ca
  d(Cmdn_Ca)/dtime = alpha_cmdn * (Cmdn_tot - Cmdn_Ca) * Ca_i - beta_cmdn * Cmdn_Ca
Component troponin
  values: Trpn_Ca = 0.00027661 millimolar, Trpn_tot = 0.07 millimolar, alpha_trpn = 80000 per millimolar per second, beta_trpn = 200 per second
  dTrpn_Ca_dtime = alpha_trpn * (Trpn_tot - Trpn_Ca) * Ca_i - beta_trpn * (1 + 2 * (1 - Force_norm)) / 3 * Trpn_Ca
  d(Trpn_Ca)/dtime = alpha_trpn * (Trpn_tot - Trpn_Ca) * Ca_i - beta_trpn * (1 + 2 * (1 - Force_norm)) / 3 * Trpn_Ca
Component intracellular_calcium_concentration
  values: Ca_i = 9.91e-06 millimolar
  d(Ca_i)/dtime = (-(i_Ca_L_Ca + i_b_Ca - 2 * i_NaCa)) / (2 * v_i * F) - j_up + j_rel * v_SR / v_i - dCmdn_Ca_dtime - dTrpn_Ca_dtime
Component SR_calcium_concentration
  values: Ca_SR = 0.24886 millimolar
  d(Ca_SR)/dtime = j_up * v_i / v_SR - j_rel
Component intracellular_sodium_concentration
  values: Na_i = 5.8041 millimolar
  d(Na_i)/dtime = (-(i_Na + i_b_Na + i_Ca_L_Na + 3 * i_NaCa + 3 * i_NaK)) / (v_i * F)
Component intracellular_potassium_concentration
  values: K_i = 138.22 millimolar
  d(K_i)/dtime = (-(i_K1 + i_K + i_to + i_b_K + i_Ca_L_K - 2 * i_NaK)) / (v_i * F)
Component Force
  values: zeta = 0.1 N per mm2, N_0 = 0.99917, P_0 = 9.8593e-05, P_1 = 0.00013331, P_2 = 0.00023505, P_3 = 0.00015349, beta_tm = 40 per second, SL = 2.15 micrometre, f_XB = 10 per second, g_XB = 30 per second
  f_01 = 3 * f_XB
  f_12 = 10 * f_XB
  f_23 = 7 * f_XB
  g_01 = g_XB * (2 - SL_norm)
  g_12 = 2 * g_XB * (2 - SL_norm)
  g_23 = 3 * g_XB * (2 - SL_norm)
  SL_norm = (SL - 1.7) / 0.7
  N_tm = 3.5 + 2.5 * SL_norm
  K_tm = 1 / (1 + beta_trpn / alpha_trpn / (0.0017 - 0.0009 * SL_norm))
  alpha_tm = beta_tm * (Trpn_Ca / (Trpn_tot * K_tm))^N_tm
  d(N_0)/dtime = beta_tm * P_0 - alpha_tm * N_0 + g_01 * N_1
  d(P_0)/dtime = (-(beta_tm + f_01)) * P_0 + alpha_tm * N_0 + g_01 * P_1
  d(P_1)/dtime = (-(beta_tm + f_12 + g_01)) * P_1 + alpha_tm * N_1 + f_01 * P_0 + g_12 * P_2
  d(P_2)/dtime = (-(f_23 + g_12)) * P_2 + f_12 * P_1 + g_23 * P_3
  d(P_3)/dtime = (-g_23) * P_3 + f_23 * P_2
  N_1 = 1 - (N_0 + P_0 + P_1 + P_2 + P_3)
  sigma_paths = 1 * g_XB * 2 * g_XB * 3 * g_XB + 1 * f_01 * 2 * g_XB * 3 * g_XB + 1 * f_01 * 1 * f_12 * 3 * g_XB + 1 * f_01 * 1 * f_12 * 1 * f_23
  P_1_max = 1 * f_01 * 2 * g_XB * 3 * g_XB / sigma_paths
  P_2_max = 1 * f_01 * 1 * f_12 * 3 * g_XB / sigma_paths
  P_3_max = 1 * f_01 * 1 * f_12 * 1 * f_23 / sigma_paths
  Force_max = P_1_max + 2 * P_2_max + 3 * P_3_max
  phi_SL = {(SL - 0.6) / 1.4 if SL >= 1.7 and SL <= 2; 1 if SL > 2 and SL <= 2.2; (3.6 - SL) / 1.4 if SL > 2.2 and SL <= 2.3}
  Force_norm = phi_SL * (P_1 + N_1 + 2 * P_2 + 3 * P_3) / Force_max
  Force = zeta * Force_norm